Dietary Fats
Homo sapiens, Comparative Toxicogenomics Database, MeSH D004041

Dietary Fats results in increased expression of mRNA:
- MLXIPL, SREBF1 (PMID 22658938)

Dietary Fats results in increased activity of protein:
- ALPI (PMID 8102192)

Dietary Fats results in increased expression of protein:
- CCK (PMID 19837920)

Dietary Fats results in increased secretion of protein:
- GCG (PMID 19837920)

Interactions in context:
- HMOX1 protein promotes the reaction [Dietary Fats results in increased expression of ADGRE1 mRNA] (PMID 23390531)
- ANGPTL4 protein modified form affects the reaction [Dietary Fats affects the expression of AGPAT2 mRNA] (PMID 28842503)
- ANGPTL4 protein modified form affects the reaction [Dietary Fats affects the expression of CD36 mRNA] (PMID 28842503)
- ANGPTL4 protein modified form affects the reaction [Dietary Fats affects the expression of DGAT2 mRNA] (PMID 28842503)
- ANGPTL4 protein modified form affects the reaction [Dietary Fats affects the expression of LPIN1 mRNA] (PMID 28842503)
- ANGPTL4 protein modified form affects the reaction [Dietary Fats affects the expression of SREBF1 mRNA] (PMID 28842503)
- CD36 gene SNP affects the susceptibility to Dietary Fats (PMID 22384968)
- HMOX1 protein promotes the reaction [Dietary Fats results in increased expression of CLEC10A mRNA] (PMID 23390531)
- HMOX1 protein promotes the reaction [Dietary Fats results in increased expression of CXCL12 mRNA] (PMID 23390531)
- FTO polymorphism affects the susceptibility to Dietary Fats (PMID 21798115)
- Orlistat inhibits the reaction [Dietary Fats results in increased secretion of GCG protein] (PMID 19837920)
- HMOX1 protein promotes the reaction [Dietary Fats results in decreased expression of VEGFA mRNA] (PMID 23390531)
- HMOX1 protein promotes the reaction [Dietary Fats results in increased expression of IL10 mRNA] (PMID 23390531)
- HMOX1 protein promotes the reaction [Dietary Fats results in increased expression of MRC1 mRNA] (PMID 23390531)
- [Dietary Fats co-treated with Dietary Carbohydrates] results in increased expression of IL1B mRNA (PMID 21289251)
- [Resveratrol co-treated with Plant Extracts] inhibits the reaction [[Dietary Fats co-treated with Dietary Carbohydrates] results in increased expression of IL1B mRNA] (PMID 21289251)
- [Resveratrol co-treated with Polyphenols] inhibits the reaction [[Dietary Fats co-treated with Dietary Carbohydrates] results in increased expression of IL1B mRNA] (PMID 21289251)
- [Dietary Fats co-treated with Dietary Carbohydrates] affects the expression of INS protein (PMID 22551950)
- Oligosaccharides inhibits the reaction [[Sucrose co-treated with Dietary Fats] affects the expression of IRS1 mRNA] (PMID 31181236)
- Oligosaccharides inhibits the reaction [[Sucrose co-treated with Dietary Fats] affects the expression of IRS1 protein] (PMID 31181236)
- [Dietary Fats co-treated with Dietary Carbohydrates] results in increased expression of KEAP1 protein (PMID 21289251)
- [Resveratrol co-treated with Plant Extracts] inhibits the reaction [[Dietary Fats co-treated with Dietary Carbohydrates] results in increased expression of KEAP1 protein] (PMID 21289251)
- [Resveratrol co-treated with Polyphenols] inhibits the reaction [[Dietary Fats co-treated with Dietary Carbohydrates] results in increased expression of KEAP1 protein] (PMID 21289251)
- Dietary Fats affects the reaction [LIPC promoter SNP affects the abundance of Cholesterol, HDL] (PMID 12403660)
- [Dietary Fats co-treated with Dietary Carbohydrates] affects the expression of LIPE protein (PMID 22551950)
- Oligosaccharides inhibits the reaction [[Sucrose co-treated with Dietary Fats] affects the expression of MAPK8 mRNA] (PMID 31181236)
- [Oligosaccharides co-treated with Sucrose co-treated with Dietary Fats] affects the expression of MAPK9 mRNA (PMID 31181236)
- [Dietary Fats co-treated with Dietary Carbohydrates] results in increased expression of NCF1 protein (PMID 21289251)
- [Resveratrol co-treated with Plant Extracts] inhibits the reaction [[Dietary Fats co-treated with Dietary Carbohydrates] results in increased expression of NCF1 protein] (PMID 21289251)
- [Resveratrol co-treated with Polyphenols] inhibits the reaction [[Dietary Fats co-treated with Dietary Carbohydrates] results in increased expression of NCF1 protein] (PMID 21289251)
- [Dietary Fats co-treated with Dietary Carbohydrates] results in decreased activity of NFE2L2 protein (PMID 21289251)
- [Resveratrol co-treated with Plant Extracts] inhibits the reaction [[Dietary Fats co-treated with Dietary Carbohydrates] results in decreased activity of NFE2L2 protein] (PMID 21289251)
- [Resveratrol co-treated with Polyphenols] inhibits the reaction [[Dietary Fats co-treated with Dietary Carbohydrates] results in decreased activity of NFE2L2 protein] (PMID 21289251)
- NR5A2 protein results in decreased susceptibility to Dietary Fats (PMID 29515023)
- [NR5A2 protein results in decreased susceptibility to Dietary Fats] which results in decreased abundance of Blood Glucose (PMID 29515023)
- [NR5A2 protein results in decreased susceptibility to Dietary Fats] which results in decreased abundance of Triglycerides (PMID 29515023)
- Oligosaccharides inhibits the reaction [[Sucrose co-treated with Dietary Fats] affects the expression of PIK3CA mRNA] (PMID 31181236)
- [Dietary Fats co-treated with Dietary Carbohydrates] affects the expression of PNPLA2 protein (PMID 22551950)
- Oligosaccharides inhibits the reaction [[Sucrose co-treated with Dietary Fats] affects the expression of SLC2A4 mRNA] (PMID 31181236)
- Oligosaccharides inhibits the reaction [[Sucrose co-treated with Dietary Fats] affects the expression of SLC2A4 protein] (PMID 31181236)
- [Dietary Fats co-treated with Dietary Carbohydrates] results in increased expression of SOCS3 protein (PMID 21289251)
- [Resveratrol co-treated with Plant Extracts] inhibits the reaction [[Dietary Fats co-treated with Dietary Carbohydrates] results in increased expression of SOCS3 protein] (PMID 21289251)
- [Resveratrol co-treated with Polyphenols] inhibits the reaction [[Dietary Fats co-treated with Dietary Carbohydrates] results in increased expression of SOCS3 protein] (PMID 21289251)
- STS protein results in decreased susceptibility to Dietary Fats (PMID 24497646)

Effects on cell and tissue processes:
- ANGPTL4 protein modified form inhibits the reaction [Dietary Fats results in increased adipose tissue development], in Adipose Tissue, White (PMID 28842503)
- ANGPTL4 protein modified form inhibits the reaction [Dietary Fats results in increased adipose tissue development], in Adipose Tissue, Brown (PMID 28842503)
- [CD36 gene SNP affects detection of chemical stimulus involved in sensory perception of taste] which affects the susceptibility to Dietary Fats, in Mouth (PMID 22384968)
- Dietary Fats affects eating behavior (PMID 2311973)
- Dietary Fats results in decreased lead ion transport, in Blood (PMID 23238610)
- [Dietary Fats results in decreased lead ion transport] which results in decreased abundance of Lead, in Blood (PMID 23238610)
- Dietary Fats affects lipid biosynthetic process, in Muscle, Skeletal (PMID 22658938)
- acipimox inhibits the reaction [[Dietary Fats co-treated with Epinephrine] results in increased lipid catabolic process], in Plasma (PMID 8228631)
- [Dietary Fats co-treated with Epinephrine] results in increased lipid catabolic process, in Plasma (PMID 8228631)
- Dietary Fats affects metal ion homeostasis, in Blood (PMID 22647239)
- [Dietary Fats affects metal ion homeostasis] which results in decreased abundance of Lead, in Blood (PMID 22647239)
- Dietary Fats results in decreased metal ion transport, in Blood (PMID 23238610)
- [Dietary Fats results in decreased metal ion transport] which results in decreased abundance of Mercury, in Blood (PMID 23238610)
- Dietary Fats results in decreased positive regulation of appetite (PMID 2311973)
- APOA1 protein mutant form inhibits the reaction [[APOE gene mutant form co-treated with Dietary Fats] results in increased positive regulation of lipid storage], in Aorta (PMID 33861588)
- Dietary Fats affects regulation of glucose metabolic process, in Hep G2 Cells (PMID 37236577)
- tuberostemonine inhibits the reaction [Dietary Fats affects regulation of glucose metabolic process], in Hep G2 Cells (PMID 37236577)
- Dietary Fats affects regulation of lipid metabolic process, in Plasma (PMID 2311973)
- [Dietary Fats affects regulation of lipid metabolic process] which results in increased abundance of Triglycerides, in Plasma (PMID 2311973)
